Reaction: ARSENOBETAINE C5H11AsO2 (MNXM163758) [side 1] + H(+) (MNXM1) [side 1] + ADP (MNXM40333) [side 1] + phosphate (MNXM9) [side 1] = ARSENOBETAINE C5H11AsO2 (MNXM163758) [side 2] + ATP (MNXM3) [side 1] + H2O (WATER) [side 1]
Mass and charge balanced. Transport between compartments.

The same reaction in each source database:
- BiGG: ADP C10H12N5O10P2 [cytosol] + H+ [cytosol] + Phosphate [cytosol] + ARSENOBETAINE C5H11AsO2 [cytosol] = ATP C10H12N5O13P3 [cytosol] + H2O H2O [cytosol] + ARSENOBETAINE C5H11AsO2 [extracellular]

Names: Arsenobetaine transport in via ABC system

Source identifiers: BiGG ARSENBabc
MetaNetX MNXR95961
